L-serine biosynthesis in Vesicomyosocius okutanii subsp. Calyptogena okutanii (strain HA)

Class: Amino-acid biosynthesis

Sub-pathway: L-serine from 3-phospho-D-glycerate
Step 2 of 3: Phosphoserine aminotransferase, gene serC (COSY_0581), UniProt A5CWI0, EC 2.6.1.52
  O-phospho-L-serine + 2-oxoglutarate = 3-phosphooxypyruvate + L-glutamate [RHEA:14329]
  4-(phosphooxy)-L-threonine + 2-oxoglutarate = (R)-3-hydroxy-2-oxo-4-phosphooxybutanoate + L-glutamate [RHEA:16573]
  Cofactors: pyridoxal 5'-phosphate
  Location: Cytoplasm
  Function: Catalyzes the reversible conversion of 3-phosphohydroxypyruvate to phosphoserine and of 3-hydroxy-2-oxo-4-phosphonooxybutanoate to phosphohydroxythreonine.
  Evidence for the pathway: by sequence model
